Regulon: AT2G26940 regulon
Species: Arabidopsis thaliana
Database: AGRIS AtRegNet
Regulator gene: C2H2-type zinc finger family protein

Targets (2):
- BLH3 (AT1G75410), BEL1-like homeodomain 3: direct, Taylor-Teeples et al. 2014, PMID 25533953
- PHB (AT2G34710), Homeobox-leucine zipper family protein / lipid-binding START domain-containing protein: direct, Taylor-Teeples et al. 2014, PMID 25533953
